Data on one enzyme class from the literature (BRENDA)
Reaction: 2 GDP-alpha-D-mannose + alpha-D-mannosyl-(1->3)-N-acetyl-alpha-D-glucosaminyl-diphospho-ditrans,octacis-undecaprenol = 2 GDP + alpha-D-mannosyl-(1->3)-alpha-D-mannosyl-(1->3)-alpha-D-mannosyl-(1->3)-N-acetyl-alpha-D-glucosaminyl-diphospho-ditrans,octacis-undecaprenol
Natural substrates and products in Escherichia coli: GDP-alpha-D-mannose + alpha-D-mannosyl-(1->3)-N-acetyl-alpha-D-glucosaminyl-diphospho-ditrans,octacis-undecaprenol -> GDP + alpha-D-mannosyl-(1->3)-alpha-D-mannosyl-(1->3)-alpha-D-mannosyl-(1->3)-N-acetyl-alpha-D-glucosaminyl-diphospho-ditrans,octacis-undecaprenol [Kido 1998]
Localisation in Escherichia coli: membrane [Kido 1998]

Enzyme: EC 2.4.1.349: mannosyl-N-acetyl-alpha-D-glucosaminyl-diphospho-ditrans,octacis-undecaprenol 3-alpha-mannosyltransferase.
Class: Transferases > Glycosyltransferases > Hexosyltransferases
Synonyms: WbdB
MetaCyc pathways: Escherichia coli serotype O:8 O antigen biosynthesis; Escherichia coli serotype O:9 O antigen biosynthesis; Escherichia coli serotype O:9a O antigen biosynthesis
Protein in Escherichia coli: studied in [Kido 1998]
Names used in Escherichia coli: WbdB [Kido 1998]

References:
[Kido 1998] Kido, N.; Sugiyama, T.; Yokochi, T.; Kobayashi, H.; Okawa, Y. Synthesis of Escherichia coli O9a polysaccharide requires the participation of two domains of WbdA, a mannosyltransferase encoded within the wb gene cluster (1998), Mol. Microbiol., 27, 1213-1221 .